Rpl13: innate immunity interactions
Curated in InnateDB. Organism: Mus musculus.

- Ddx58 interacts with Rpl13 (physical association). anti bait coimmunoprecipitation, B cell, spleen, PMID 23553835
- Eed interacts with Rpl13 (physical association). coimmunoprecipitation, stem cell, embryo, PMID 24457600; affinity chromatography technology, PMID 24457600
- Rpl13 interacts with Nfkb1 (physical association; Nfkb1 rna). rna immunoprecipitation, B cell, spleen, PMID 23553835